Pathway figure: Ferroptosis and Autoimmune Diseases
Paper: Ferroptosis and Autoimmune Diseases. Benjamin Lai, et al. Front Immunol. 2022;13:916664. PMC9203688, F1
Candidate Homo sapiens genes, from OCR of the figure and alias matching: IL6, GPX4, HMGB1
Candidate Mus musculus genes, from OCR of the figure and alias matching: Il6, Ifna, Gpx4, Hmgb1

Caption: Initiation and mechanisms regulating ferroptosis. Several key factors, including cystine uptake, levels of GSH, and activities of Gpx4, act as crucial regulators counteracting iron-dependent generation of lipid peroxidation products and preventing ferroptosis and plasma membrane damage. One molecule of cystine across plasma membrane with an exchange of one molecule of glutamate through cystine-glutamate antiporter (System Xc-). Inside the cell, cystine is reduced to cysteine for GSH synthesis. GSH is easily oxidized to the disulfide dimer GSSG (oxidized form of glutathione). Extracellular iron can be transported to intracellular through transferring protein 1. Iron as an electron carrier also functions as a redox catalyst in the Fenton and Haber-Weiss reactions resulting in the generation of ROS. Mitochondria are critical organelle containing ferroptosis-related genes and regulate generation of lipid peroxides through the electron-transporting chain. Ferroptotic pathway can be initiated by activation of cytokines such as IFN-α, IFN-γ and IL-6 or serum IgG (e.g. in SLE patients) leading to the activation of CaMKIV/CREMα axis as an example demonstrated in SLE. Binding of CREMα to Gpx4 promoter resulted in suppression of Gpx4 expression which regulates biosynthesis of GSH. Gpx4 also catalyzes the reduction of oxidized biolipids, that converts toxic lipid hydroperoxides into non-toxic lipid alcohols through its cofactor GSH. Dysregulation of these factors leads to ferroptosis with release of damage-associated molecular patterns like HMGB1 and membrane rupture. GSH, glutathione; GPX4, glutathione peroxidase 4; CaMKIV, Ca2+/calmodulin–dependent kinase IV; CREMα, cAMP-responsive element modulator α; IFN-α, interferon-alpha; IFN-γ, interferon-gamma; IL-6, interleukin-6; HMGB1, high mobility group box 1; OXPHOS, oxidative phosphorylation.
